Complex: MiDAC complex
Species: Homo sapiens
Database: CORUM
Cell line: K562 cells
Purification: coimmunoprecipitation
Reference: PMID 21258344

Subunits (4):
- HDAC1 (histone deacetylase 1): Histone deacetylase 1
- DNTTIP1 (deoxynucleotidyltransferase terminal interacting protein 1): Deoxynucleotidyltransferase terminal-interacting protein 1
- HDAC2 (histone deacetylase 2): Histone deacetylase 2
- MIDEAS (mitotic deacetylase associated SANT domain protein): Mitotic deacetylase-associated SANT domain protein
